Relations of Homo sapiens FBXO11 in Comparative Toxicogenomics Database, through Pathway Commons
This database curates links between chemicals and genes. Its gene-to-gene pairs are inferred by rule, often only because both genes are linked to the same chemical, so the cited papers may not show a direct effect.

FBXO11 has its expression controlled by NOG [PMID 27188386].
FBXO11 is affected by 17beta-estradiol [PMID 20823114, 22574217]; Resveratrol [PMID 23557933]; Selenium [PMID 19244175]; Silver [PMID 26014281]; Zinc deficiency [PMID 22171008]; acetylsalicylic acid [PMID 15928584]; aflatoxin B1 [PMID 27153756]; aflatoxin M1 [PMID 30928695]; aristolochic acid A [PMID 33212167]; atrazine [PMID 22378314]; benzo[a]pyrene diol epoxide I [PMID 19150397, 20018196]; bucladesine [PMID 20823114]; caffeine [PMID 35688186]; cisplatin [PMID 27392435]; copper(II) sulfate [PMID 19549813]; cyclosporin A [PMID 20106945]; dorsomorphin [PMID 27188386]; formaldehyde [PMID 20655997, 23649840]; graphene oxide [PMID 33219560, 33219567]; hydroquinone O-beta-D-glucopyranoside [PMID 17103032]; medroxyprogesterone acetate [PMID 20823114]; menadione [PMID 20044591]; methyl methanesulfonate [PMID 23649840]; paraquat [PMID 35182771]; picoxystrobin [PMID 33512557].
FBXO11 is affected by progesterone [PMID 18037150]; rotenone [PMID 33512557]; sunitinib [PMID 31533062]; tungsten molecular entity [PMID 28666766]; valproic acid [PMID 23179753, 24935251, 27188386, 28001369].